MNXR162089: Phospholipid: diacylglycerol acyltransferase (16:0/16:0/16:0)

Reaction: 1-22:6(4Z,7Z,10Z,13Z,16Z,19Z)-2-lysophosphatidylethanolamine (MNXM1091658) + Triacylglycerol (16:0/16:0/16:0) (MNXM1094173) = Phosphatidylethanolamine(22:6(4Z,7Z,10Z,13Z,16Z,19Z)/16:0) (MNXM1093912) + 1,2-dihexadecanoyl-sn-glycerol (MNXM3132)
Not balanced or not checked.
Compounds:
- 1-22:6(4Z,7Z,10Z,13Z,16Z,19Z)-2-lysophosphatidylethanolamine (MNXM1091658; biggM:1agpe226)
- Triacylglycerol (16:0/16:0/16:0) (MNXM1094173; biggM:tag160160160)
- Phosphatidylethanolamine(22:6(4Z,7Z,10Z,13Z,16Z,19Z)/16:0) (MNXM1093912; biggM:pe226n3160)
- 1,2-dihexadecanoyl-sn-glycerol (MNXM3132; chebi:82929), C35H68O5, charge 0, SMILES CCCCCCCCCCCCCCCC(=O)OC[C@H](CO)OC(=O)CCCCCCCCCCCCCCC

The same reaction in each source database:
- BiGG PLDAGAT_PALM_PALM_PALM_PE_15_c (Phospholipid: diacylglycerol acyltransferase (16:0/16:0/16:0)): 1-22:6(4Z,7Z,10Z,13Z,16Z,19Z)-2-lysophosphatidylethanolamine + Triacylglycerol (16:0/16:0/16:0) = 1,2-Diacyl-sn-glycerol (dihexadecanoyl, n-C16:0) + Phosphatidylethanolamine(22:6(4Z,7Z,10Z,13Z,16Z,19Z)/16:0)
